Akr7a5, aldo-keto reductase family 7, member A5 (aflatoxin aldehyde reductase) (Mus musculus)
============================================================

Lipid-related gene in the LIPID MAPS Proteome Database (LMP005187). Gene ID 110198. UniProt Q8CG76.

Synonyms: 0610025K21Rik; Afar; Afar1; Akr7a2
Map Location: 4 D3 4 70.64 cM
Biophysicochemical Properties: Kinetic parameters: KM=19.8 uM for succinic semialdehyde ;
Catalytic Activity: 4-hydroxybutanoate + NADP(+) = succinate semialdehyde + NADPH.
Enzyme Regulation: Inhibited by citrate, succinate and tartrate.
Function: Catalyzes the NADPH-dependent reduction of succinic semialdehyde to gamma-hydroxybutyrate. May have an important role in producing the neuromodulator gamma-hydroxybutyrate (GHB). Has broad substrate specificity. Can reduce the dialdehyde protein- binding form of aflatoxin B1 (AFB1) to the non-binding AFB1 dialcohol. May be involved in protection of liver against the toxic and carcinogenic effects of AFB1, a potent hepatocarcinogen (By similarity).
Similarity: Belongs to the aldo/keto reductase family. Aldo/keto reductase 2 subfamily.
Subcellular Location: Golgi apparatus . Cytoplasm .
Subunit: Homodimer.
Tissue Specificity: Expressed in liver, kidney, testis and brain with low levels in skeletal muscle, spleen, heart and lung.
GO function: alditol:NADP+ 1-oxidoreductase activity (IEA)
GO component: Golgi apparatus (IEA); mitochondrion (IDA)
Domains: Aldo/keto reductase; NADP-dependent oxidoreductase domain